One subsystem of iCBG21FR (BioModels MODEL2102050001), a genome-scale metabolic model of Corynebacterium glutamicum ATCC 13032: 8 reactions and 19 genes.

reaction | equation | compartment | EC | gene rule | PMID
ATP synthase (four protons for one ATP) (periplasm) | 4 H+ [periplasm] + ADP [cytosol] + Phosphate [cytosol] <=> ATP [cytosol] + H2O [cytosol] + 3 H+ [cytosol] | several | 3.6.3.14 | lcl_NC_006958_1_prot_WP_003854856_1_1170 | -
Inorganic diphosphatase | H2O + Diphosphate => H+ + 2 Phosphate | cytosol | 3.6.1.1 | lcl_NC_006958_1_prot_WP_004568167_1_950 or lcl_NC_006958_1_prot_WP_011014016_1_943 or lcl_NC_006958_1_prot_WP_011015320_1_2575 | -
PPK2r | ATP + Diphosphate => Inorganic triphosphate + ADP | cytosol | - | lcl_NC_006958_1_prot_WP_011013972_1_890 | -
PPKr | ATP + Phosphate => ADP + Diphosphate | cytosol | - | lcl_NC_006958_1_prot_WP_011013972_1_890 | -
CYO1a | Ubiquinol [cytosol] + 2 H+ [cytosol] + 2 Ferricytochrome c [cytosol] => Ubiquinone [cytosol] + 2 Ferrocytochrome c [cytosol] + 2 H+ [extracellular space] | several | - | lcl_NC_006958_1_prot_WP_003856609_1_2082 and lcl_NC_006958_1_prot_WP_011014946_1_2083 and lcl_NC_006958_1_prot_WP_011014947_1_2084 | -
CYO1b | 2 Ferrocytochrome c + 0.5 O2 => H2O + 2 Ferricytochrome c | cytosol | - | lcl_NC_006958_1_prot_WP_003859659_1_2085 and lcl_NC_006958_1_prot_WP_011014455_1_1528 and lcl_NC_006958_1_prot_WP_011014951_1_2087 and lcl_NC_006958_1_prot_WP_011015188_1_2403 | -
CYTBD2 | Menaquinol 8 [cytosol] + 2 H+ [cytosol] + 0.5 O2 [cytosol] => Menaquinone 8 [cytosol] + H2O [cytosol] + 2 H+ [extracellular space] | several | - | lcl_NC_006958_1_prot_WP_011014154_1_1113 and lcl_NC_006958_1_prot_WP_011014156_1_1115 and lcl_NC_006958_1_prot_WP_011014157_1_1116 and lcl_NC_006958_1_prot_WP_041625656_1_1114 | -
Fumarate reductase / succinate dehydrogenase (irreversible) (periplasmic, membrane potential dissipating) | Menaquinone 8 [cytosol] + 2 H+ [periplasm] + Succinate [cytosol] => Menaquinol 8 [cytosol] + Fumarate [cytosol] + 2 H+ [cytosol] | several | - | lcl_NC_006958_1_prot_WP_003855465_1_361 and lcl_NC_006958_1_prot_WP_011013606_1_362 and lcl_NC_006958_1_prot_WP_011013607_1_363 | -

Subsystem: G cgb00190